Glycine regulon
Anoxybacillus flavithermus WK1, RegPrecise 3

Biological process: Glycine metabolism
Effector: Glycine
Regulator family: RF00504
Regulog: Glycine - Bacillales
Regulator type: RNA regulatory element
Size: 3 genes in 1 operons
Method: comparative genomics reconstruction; positions are relative to the first gene's start codon

Regulated operons:
Operon gcvT-gcvP1-gcvP2
  Element: TGAGAACAAGGGGAG... at -229 (score 60.5); GACGCAGCTCTGGAG... at -145 (score 47.2)
  gcvT (Aflv_0915): Aminomethyltransferase (glycine cleavage system T protein) (EC 2.1.2.10)
  gcvP1 (Aflv_0916): Glycine dehydrogenase [decarboxylating] (glycine cleavage system P1 protein) (EC 1.4.4.2)
  gcvP2 (Aflv_0917): Glycine dehydrogenase [decarboxylating] (glycine cleavage system P2 protein) (EC 1.4.4.2)
